Il12rb2: innate immunity interactions
Curated in InnateDB. Organism: Mus musculus.

Batf interacts with Il12rb2 (physical association; Il12rb2 dna). chromatin immunoprecipitation assay, CD8-positive, alpha-beta T cell, spleen, PMID 24584090
Irf4 interacts with Il12rb2 (physical association; Il12rb2 dna). chromatin immunoprecipitation assay, CD8-positive, alpha-beta T cell, spleen, PMID 24584090
Jun interacts with Il12rb2 (physical association; Il12rb2 dna). chromatin immunoprecipitation assay, CD8-positive, alpha-beta T cell, spleen, PMID 24584090
Junb interacts with Il12rb2 (physical association; Il12rb2 dna). chromatin immunoprecipitation assay, CD8-positive, alpha-beta T cell, spleen, PMID 24584090
Jund interacts with Il12rb2 (physical association; Il12rb2 dna). chromatin immunoprecipitation assay, CD8-positive, alpha-beta T cell, spleen, PMID 24584090